# WIF1
Organism: Homo sapiens
Protein name: Wnt inhibitory factor 1

Ligands in cell-cell communication lists:
1. WNT1 (Proto-oncogene Wnt-1): listed by CellPhoneDB v5, ICELLNET v2; Signaling by WNT inhibition; ligand-ligand; inhibitory; Wnt pathway; PMID 12775774, 15735684
2. WNT11 (Protein Wnt-11): listed by CellPhoneDB v5; Signaling by WNT inhibition; ligand-ligand; inhibitory; PMID 12775774
3. WNT16 (Protein Wnt-16): listed by CellPhoneDB v5; Signaling by WNT inhibition; ligand-ligand; inhibitory; PMID 12775774
4. WNT2 (Protein Wnt-2): listed by CellPhoneDB v5; Signaling by WNT inhibition; ligand-ligand; inhibitory; PMID 12775774
5. WNT2B (Protein Wnt-2b): listed by CellPhoneDB v5; Signaling by WNT inhibition; ligand-ligand; inhibitory; PMID 12775774
6. WNT3 (Proto-oncogene Wnt-3): listed by CellPhoneDB v5; Signaling by WNT inhibition; ligand-ligand; inhibitory; PMID 12775774
7. WNT3A (Protein Wnt-3a): listed by CellPhoneDB v5; Signaling by WNT inhibition; ligand-ligand; inhibitory; PMID 12775774
8. WNT4 (Protein Wnt-4): listed by CellPhoneDB v5; Signaling by WNT inhibition; ligand-ligand; inhibitory; PMID 12775774
9. WNT5A (Protein Wnt-5a): listed by CellPhoneDB v5; Signaling by WNT inhibition; ligand-ligand; inhibitory; PMID 12775774
10. WNT5B (Protein Wnt-5b): listed by CellPhoneDB v5; Signaling by WNT inhibition; ligand-ligand; inhibitory; PMID 12775774
11. WNT6 (Protein Wnt-6): listed by CellPhoneDB v5; Signaling by WNT inhibition; ligand-ligand; inhibitory; PMID 12775774
12. WNT7A (Protein Wnt-7a): listed by CellPhoneDB v5; Signaling by WNT inhibition; ligand-ligand; inhibitory; PMID 12775774
13. WNT7B (Protein Wnt-7b): listed by CellPhoneDB v5; Signaling by WNT inhibition; ligand-ligand; inhibitory; PMID 12775774
14. WNT8A (Protein Wnt-8a): listed by CellPhoneDB v5; Signaling by WNT inhibition; ligand-ligand; inhibitory; PMID 12775774
15. WNT8B (Protein Wnt-8b): listed by CellPhoneDB v5; Signaling by WNT inhibition; ligand-ligand; inhibitory; PMID 12775774
16. WNT9A (Protein Wnt-9a): listed by CellPhoneDB v5; Signaling by WNT inhibition; ligand-ligand; inhibitory; PMID 12775774
17. WNT9B (Protein Wnt-9b): listed by CellPhoneDB v5; Signaling by WNT inhibition; ligand-ligand; inhibitory; PMID 12775774